Organism: Shewanella baltica (strain OS223)

Sub-pathway: dUMP from dCTP (dUTP route)
Step 1 of 2: dCTP deaminase, gene dcd (Sbal223_1889), UniProt B8E961, EC 3.5.4.13
  dCTP + H2O + H(+) = dUTP + NH4(+) [RHEA:22680]
  Function: Catalyzes the deamination of dCTP to dUTP.
  Evidence for the pathway: by sequence model
Step 2 of 2: Deoxyuridine 5'-triphosphate nucleotidohydrolase, gene dut (Sbal223_0400), UniProt B8E4J3, EC 3.6.1.23
  dUTP + H2O = dUMP + diphosphate + H(+) [RHEA:10248]
  Cofactors: Mg(2+)
  Evidence for the pathway: by sequence model

Pathway: dUMP biosynthesis (pyrimidine metabolism) in Shewanella baltica (strain OS223).
